Thiamine diphosphate biosynthesis in Picrophilus torridus (strain ATCC 700027 / DSM 9790 / JCM 10055 / NBRC 100828 / KAW 2/3)

Class: Cofactor biosynthesis

Sub-pathway: thiamine phosphate from 4-amino-2-methyl-5-diphosphomethylpyrimidine and 4-methyl-5-(2-phosphoethyl)-thiazole
Step 1 of 1: Thiamine-phosphate synthase, gene thiE (PTO1288), UniProt Q6KZH9, EC 2.5.1.3
  2-[(2R,5Z)-2-carboxy-4-methylthiazol-5(2H)-ylidene]ethyl phosphate + 4-amino-2-methyl-5-(diphosphooxymethyl)pyrimidine + 2 H(+) = thiamine phosphate + CO2 + diphosphate [RHEA:47844]
  2-(2-carboxy-4-methylthiazol-5-yl)ethyl phosphate + 4-amino-2-methyl-5-(diphosphooxymethyl)pyrimidine + 2 H(+) = thiamine phosphate + CO2 + diphosphate [RHEA:47848]
  4-methyl-5-(2-phosphooxyethyl)-thiazole + 4-amino-2-methyl-5-(diphosphooxymethyl)pyrimidine + H(+) = thiamine phosphate + diphosphate [RHEA:22328]
  Cofactors: Mg(2+)
  Evidence for the pathway: by sequence model
